Organism: Homo sapiens
Location: Nucleus
General function: Involved in zinc ion binding
Domains: zf-C2H2 (PF00096)

Associated metabolites
Zinc

Gene Ontology
Component: intracellular; cell part
Function: cation binding; nucleic acid binding; zinc ion binding; transition metal ion binding; binding; metal ion binding; ion binding

References
PMID 15489334, PMID 15057824, PMID 8107129, PMID 11306801, PMID 8665923, PMID 9935176, PMID 12754738, PMID 15838871, PMID 15881673

Protein: Zinc finger protein OZF (gene ZNF146, UniProt Q15072, HMDBP10906, locus 19q13.1); also called Only zinc finger protein, Zinc finger protein 146